3 reactions in ModelSEED biochemistry, ordered through shared intermediates.

1. rxn00484 | L-Tryptophan decarboxy-lyase | L-Tryptophan + H+ => CO2 + Tryptamine | EC 4.1.1.105, 4.1.1.28
2. rxn01564 | Tryptamine:oxygen oxidoreductase(deaminating) | H2O + O2 + Tryptamine => NH3 + H2O2 + Indoleacetaldehyde | EC 1.4.3.22, 1.4.3.4, 1.4.3.6
3. rxn11964 | indole-3-acetaldehyde:oxygen oxidoreductase | H2O + O2 + Indoleacetaldehyde => H2O2 + H+ + Indoleacetate | EC 1.2.3.7

The MetaCyc pathway above is L-tryptophan degradation VI (via tryptamine).
Classes: L-tryptophan Degradation; Proteinogenic Amino Acid Degradation; Amino Acid Degradation; Alkaloid Biosynthesis; Nitrogen-Containing Secondary Compound Biosynthesis; Degradation/Utilization/Assimilation; Secondary Metabolite Biosynthesis